MalR regulon
Xanthomonas axonopodis pv. citri str. 306, RegPrecise 3

Biological process: Maltodextrin utilization; Maltose utilization
Effector: Maltose
Regulator family: LacI
Regulator locus tag: XAC2595
Regulog: MalR - Xanthomonadales
Regulator type: Transcription factor
Regulation mode: repressor
Size: 7 genes in 5 operons
Method: comparative genomics reconstruction; positions are relative to the first gene's start codon

Regulated operons:
Operon malZ
  Site: CAATGAATACGTATGCACGT at -107 (score 6.7)
  malZ (XAC2602): Maltodextrin glucosidase (EC 3.2.1.20)
Operon amy
  Site: CAGTGAATACGTATGCACAA at -163 (score 6.3)
  amy (XAC0798): Alpha-amylase EC=3.2.1.1
Operon susB
  Site: CACTGCATACGTATTCATGG at -104 (score 6.4)
  susB (XAC2599): Alpha-glucosidase (EC 3.2.1.20)
Operon omp(Mal)
  Site: CAGTGAATACGTATGCAGTG at -88 (score 6.7)
  omp(Mal) (XAC2600): Predicted maltose-specific outer membrane transporter, TonB-dependent
Operon COG3408-malT-cgt
  Site: CCATGAATACGTATGCAGTG at -158 (score 6.7)
  COG3408 (XAC2598): Glycogen debranching enzyme
  malT (XAC2597): Predicted maltose transporter MalT
  cgt (XAC2596): Cyclomaltodextrin glucanotransferase EC=2.4.1.19
